Organism: Pseudomonas aeruginosa PAO1
Location: Cytoplasmic
General function: cellular protein metabolic process, proteolysis, protein metabolic process
Specific function: ATP-dependent peptidase activity, ATP binding

Protein: ATP-binding protease component ClpA (clpA, PA2620)